Valine, leucine, and isoleucine metabolism in Escherichia coli str. K-12 substr. MG1655
Subsystem of iAF1260b, a genome-scale metabolic model of Escherichia coli str. K-12 substr. MG1655. It holds 16 reactions and 17 genes.
The model file names no subsystems; reactions are grouped by the subsystem or pathway that their identifiers have in BiGG, VMH, KEGG or MetaCyc, so a group may be only a fragment of its pathway.

reaction | equation | compartment | EC | gene rule | PMID
DHAD1: Dihydroxy-acid dehydratase (2,3-dihydroxy-3-methylbutanoate) | (R)-2,3-Dihydroxy-3-methylbutanoate → 3-Methyl-2-oxobutanoate + H2O | cytosol | 4.2.1.9 | ilvD | -
IPPS: 2-isopropylmalate synthase | 3-Methyl-2-oxobutanoate + Acetyl-CoA + H2O → 3-Carboxy-3-hydroxy-4-methylpentanoate + CoA + H+ | cytosol | 2.3.3.13 | leuA | -
IPPMIb: 2-isopropylmalate hydratase | 2-Isopropylmaleate + H2O ⇌ 3-Carboxy-3-hydroxy-4-methylpentanoate | cytosol | 4.2.1.33 | leuC and leuD | -
VALTA: Valine transaminase | 2-Oxoglutarate + L-Valine ⇌ 3-Methyl-2-oxobutanoate + L-Glutamate | cytosol | 2.6.1.42, 2.6.1.6 | ilvE | -
VPAMTr: Valine-pyruvate aminotransferase | 3-Methyl-2-oxobutanoate + L-Alanine → Pyruvate + L-Valine | cytosol | 2.6.1.66 | avtA | -
ACHBS: 2-aceto-2-hydroxybutanoate synthase | 2-Oxobutanoate + H+ + Pyruvate → (S)-2-Aceto-2-hydroxybutanoate + CO2 | cytosol | 2.2.1.6 | (ilvH and ilvI) or (ilvN and ilvB) | -
KARA2: Ketol-acid reductoisomerase (2-Acetolactate) | (S)-2-Aceto-2-hydroxybutanoate + H+ + NADPH ⇌ (R)-2,3-Dihydroxy-3-methylpentanoate + NADP+ | cytosol | 1.1.1.86 | ilvC | -
DHAD2: Dihydroxy-acid dehydratase (2,3-dihydroxy-3-methylpentanoate) | (R)-2,3-Dihydroxy-3-methylpentanoate → (S)-3-Methyl-2-oxopentanoate + H2O | cytosol | 4.2.1.9 | ilvD | -
ILETA: Isoleucine transaminase | 2-Oxoglutarate + L-Isoleucine ⇌ (S)-3-Methyl-2-oxopentanoate + L-Glutamate | cytosol | 2.6.1.42 | ilvE | -
LEUTAi: Leucine transaminase (irreversible) | 4-Methyl-2-oxopentanoate + L-Glutamate → 2-Oxoglutarate + L-Leucine | cytosol | 2.6.1.42, 2.6.1.6, 2.6.1.67 | tyrB or ilvE | -
ACLS: Acetolactate synthase | H+ + 2 Pyruvate → (S)-2-Acetolactate + CO2 | cytosol | 2.2.1.6 | (ilvH and ilvI) or (ilvN and ilvB) | -
KARA1: Ketol-acid reductoisomerase (2,3-dihydroxy-3-methylbutanoate) | (R)-2,3-Dihydroxy-3-methylbutanoate + NADP+ ⇌ (S)-2-Acetolactate + H+ + NADPH | cytosol | 1.1.1.86, 1.1.1.383 | ilvC | -
IPMD: 3-isopropylmalate dehydrogenase | 3-Carboxy-2-hydroxy-4-methylpentanoate + NAD+ → 3-Carboxy-4-methyl-2-oxopentanoate + H+ + NADH | cytosol | 1.1.1.85 | leuB | -
OMCDC: 2-Oxo-4-methyl-3-carboxypentanoate decarboxylation | 3-Carboxy-4-methyl-2-oxopentanoate + H+ → 4-Methyl-2-oxopentanoate + CO2 | cytosol | 1.1.1.85 | leuB | -
IPPMIa: 3-isopropylmalate dehydratase | 3-Carboxy-2-hydroxy-4-methylpentanoate ⇌ 2-Isopropylmaleate + H2O | cytosol | 4.2.1.33 | leuD and leuC | -
THRD_L: L-threonine deaminase | L-Threonine → 2-Oxobutanoate + Ammonium | cytosol | 4.3.1.19 | ilvA or sdaB or sdaA or tdcB | -